Regulator: ADRA2C
Type: protein
Organism: Homo sapiens
Identifier: P18825
Protein name: Alpha-2C adrenergic receptor

Targets:
1. ADRA2C up-regulates the activity of GNA13 by binding. PMID 35302493
2. ADRA2C up-regulates the activity of GNA15 by binding. PMID 35302493
3. ADRA2C up-regulates the activity of GNAI1 by binding. PMID 31160049, PMID 35302493
4. ADRA2C up-regulates the activity of GNAI2 by binding. PMID 35302493
5. ADRA2C up-regulates the activity of GNAI3 by binding. PMID 31160049
6. ADRA2C up-regulates the activity of GNAO1 by binding. PMID 35302493, PMID 37742189, PMID 31160049
7. ADRA2C up-regulates the activity of GNAZ by binding. PMID 35302493, PMID 31160049